Schematic illustration of the targets of actions by spermidine in different pathways
Spermidine on neurodegenerative diseases. I-Fang Wang, et al. Cell Cycle. 2015 Mar 1;14(5):697-698. PMC4614629, F1

Schematic illustration of the targets of actions by spermidine in different pathways. The function of spermidine in anti-aging and resistance to stress is conserved in evolution. It acts through autophagy-independent pathway(s) as well as mTOR-independent autophagy pathway. By activating the autophagy, spermidine inhibits α-synuclein toxicity in two PD animal models, as demonstrated by Büttner et al.

Text mining of the figure suggests these Homo sapiens genes: MTOR, ATG7, AN
